ANG
Organism: Homo sapiens
Protein name: Angiogenin

Receptors in cell-cell communication lists:
EGFR (Epidermal growth factor receptor): listed by CellTalkDB, ConnectomeDB2025, ICELLNET v2, LIANA consensus, NicheNet v2; Growth factor: EGFR family; PMID 29606349, 30449278
PLXNB2 (Plexin-B2): listed by ConnectomeDB2025, ICELLNET v2, LIANA consensus, NicheNet v2, connectomeDB2020; Growth factor; secreted ligand; PMID 29100074